Chorismate biosynthesis in Pseudomonas putida (strain ATCC 700007 / DSM 6899 / JCM 31910 / BCRC 17059 / LMG 24140 / F1)

Class: Metabolic intermediate biosynthesis

Sub-pathway: chorismate from D-erythrose 4-phosphate and phosphoenolpyruvate
Step 2 of 7: 3-dehydroquinate synthase, gene aroB (Pput_4951), UniProt A5WAB1, EC 4.2.3.4
  7-phospho-2-dehydro-3-deoxy-D-arabino-heptonate = 3-dehydroquinate + phosphate [RHEA:21968]
  Cofactors: Co(2+), Zn(2+), NAD(+)
  Location: Cytoplasm
  Evidence for the pathway: by sequence model
Step 5 of 7: Shikimate kinase, gene aroK (Pput_4952), UniProt A5WAB2, EC 2.7.1.71
  shikimate + ATP = 3-phosphoshikimate + ADP + H(+) [RHEA:13121]
  Cofactors: Mg(2+)
  Location: Cytoplasm
  Function: Catalyzes the specific phosphorylation of the 3-hydroxyl group of shikimic acid using ATP as a cosubstrate.
  Evidence for the pathway: by sequence model
Step 7 of 7: Chorismate synthase, gene aroC (Pput_3880), UniProt A5W794, EC 4.2.3.5
  5-O-(1-carboxyvinyl)-3-phosphoshikimate = chorismate + phosphate [RHEA:21020]
  Cofactors: FMNH2
  Evidence for the pathway: by sequence model
